Kinetic measurements of one enzymatic reaction
Arabidopsis thaliana: D-amino-acid transaminase (EC 2.6.1.21), DAAT (Q8L493). Source: Cloning and functional characterization of Arabidopsis thaliana D-amino acid aminotransferase--D-aspartate behavior during germination (PMID 18318836).
  forward direction; cofactor Pyridoxal phosphate; rate law Michaelis-Menten; recombinant; pH 8, 37 °C; concentration(D-Alanine) 0.0004 to 0.0125 M, concentration(unknown compound) 0.078 mg/ml, concentration(2-Oxoglutarate) 0.05 M, Vmax 8.333e-05 mol s^-1 g^-1, concentration(Pyridoxal phosphate) 5e-05 M, Km(D-Alanine) 0.001 M
  forward direction; cofactor Pyridoxal phosphate; rate law Michaelis-Menten; recombinant; pH 8, 37 °C; Vmax 8.333e-05 mol s^-1 g^-1, concentration(unknown compound) 0.078 mg/ml, concentration(D-Alanine) 0.0004 to 0.0125 M, concentration(2-Oxoglutarate) 0.05 M, concentration(Pyridoxal phosphate) 5e-05 M, Km(2-Oxoglutarate) 0.027 M
  reverse direction; cofactor Pyridoxal phosphate; rate law Michaelis-Menten; recombinant; pH 8, 37 °C; concentration(unknown compound) 0.078 mg/ml, Km(D-Glutamate) 0.004 M, Vmax 5.5e-05 mol s^-1 g^-1, concentration(Pyridoxal phosphate) 5e-05 M, concentration(Pyruvate) 0.0125 M
Bacillus sp.: D-amino-acid transaminase (EC 2.6.1.21), dat (P19938). Source: Kinetic and Stereochemical Comparison of Wild-type and Active-Site K145Q Mutant Enzyme of Bacterial D-Amino Acid Transaminase (PMID 8463224).
  forward direction; rate law Ping Pong; pH 7.2, 25 °C; Km(D-Alanine) 0.048 ± 0.012 M, concentration(unknown compound) 0.002 to 0.1 mg/ml, Ki(2-Oxoglutarate) 1.5e-05 ± 2e-06 M, concentration(D-Alanine) 0.012 to 0.24 M, kcat 129 s^-1, kcat/Km(D-Alanine) 2700 M^-1 s^-1, concentration(2-Oxoglutarate) 0.0002 to 0.004 M, Km(2-Oxoglutarate) 0.0008 ± 6e-05 M, Vmax 0.0043 ± 0.0001333 katal g^-1, Ki(D-Alanine) 0.074 ± 0.0035 M
  reverse direction; rate law Ping Pong; pH 7.2, 25 °C; Ki(D-Glutamate) 0.00067 ± 9e-05 M, Vmax 0.0001433 ± 1e-05 katal g^-1, Km(D-Glutamate) 0.0012 ± 0.0002 M, concentration(D-Glutamate) 0.0003 to 0.006 M, concentration(unknown compound) 0.002 to 0.1 mg/ml, Km(Pyruvate) 0.00018 ± 3e-05 M, kcat/Km(D-Glutamate) 3600 M^-1 s^-1, concentration(Pyruvate) 4.5e-05 to 0.0009 M, Ki(Pyruvate) 0.0068 ± 0.0002 M
  forward direction
  reverse direction
Bacillus sp.: D-amino-acid transaminase (EC 2.6.1.21), dat (P19938). Source: Effects of the E177K mutation in D-amino acid transaminase. Studies on an essential coenzyme anchoring group that contributes to stereochemical fidelity (PMID 9930994).
  forward direction; cofactor Pyridoxal phosphate; pH 7.2, 22 °C; concentration(D-Alanine) 0.2 M, Km(D-Alanine) 0.0091 M, Km(2-Oxoglutarate) 0.001 M, concentration(2-Oxoglutarate) 0.025 M, specific enz. activity 0.003333 mol s^-1 g^-1
  forward direction; cofactor Pyridoxal phosphate
Lysinibacillus sphaericus: D-amino-acid transaminase (EC 2.6.1.21).
  forward direction; pH 8, 37 °C; concentration(D-Alanine) 0.025 M, concentration(2-Oxoglutarate) 0.025 M, Km(Pyridoxamine phosphate) 2.5e-05 M
  forward direction; rate law Competitive inhibition; pH 8, 37 °C; concentration(D-Alanine) 0 to 0.025 M, concentration(2-Oxoglutarate) 0.025 M, concentration(Pyridoxal phosphate) 0.001 M, Ki(Cycloserine) 1.1e-08 M
  forward direction; rate law Competitive inhibition; pH 8, 37 °C; concentration(Pyridoxal phosphate) 0.001 M, concentration(D-Alanine) 0 to 0.025 M, Ki(L-Penicillamine) 0.0008 M, concentration(2-Oxoglutarate) 0.025 M
  forward direction; rate law Competitive inhibition; pH 8, 37 °C; concentration(2-Oxoglutarate) 0.025 M, concentration(Pyridoxal phosphate) 0.001 M, concentration(D-Alanine) 0 to 0.025 M, Ki(beta-Chloro-D-alanine) 2.25e-06 M
Lysinibacillus sphaericus: D-amino-acid transaminase (EC 2.6.1.21), dat (P54693). Source: D-amino acid aminotransferase of Bacillus sphaericus. Enzymologic and spectrometric properties (PMID 1158891).
  forward direction; cofactor Pyridoxal phosphate; pH 8, 37 °C; concentration(Pyridoxal phosphate) 0.001 M, concentration(2-Oxoglutarate) 0 to 0.025 M, concentration(D-Alanine) 0 to 0.025 M, Km(2-Oxoglutarate) 0.0034 M, Km(D-Alanine) 0.0042 M
  forward direction; cofactor Pyridoxal phosphate; pH 8, 37 °C; concentration(D-Alanine) 0.025 M, Km(Pyridoxal phosphate) 2.3e-06 M, concentration(Pyridoxal phosphate) 0 to 0.001 M, concentration(2-Oxoglutarate) 0.025 M
  forward direction; inhibited by D-Penicillamine; cofactor Pyridoxal phosphate; rate law Competitive inhibition; pH 8, 37 °C; concentration(2-Oxoglutarate) 0.025 M, Ki(D-Penicillamine) 5.7e-05 M, concentration(D-Alanine) 0 to 0.025 M, concentration(Pyridoxal phosphate) 0.001 M
Rattus norvegicus: alanine transaminase (EC 2.6.1.2), Gpt (P25409). Source: Rat liver alanine aminotrasferase. Crystallization, composition, and role of sulfhydryl groups (PMID 5696626).
  forward direction; tissue liver; cofactor Pyridoxal phosphate; kcat 500 s^-1, specific enz. activity 0.008334 to 0.009167 katal g^-1

Reaction: 2-Oxoglutarate + D-Alanine <-> Pyruvate + D-Glutamate (SABIO-RK)